Pathway figure: Model of the filamentous growth MAPK pathway
Paper: The Regulation of Filamentous Growth in Yeast. Paul J. Cullen, et al. Genetics. 2012 Jan;190(1):23-49. PMC3249369, F5
Possible Homo sapiens genes, matched automatically to the figure's text: CDC42

Caption: Model of the filamentous growth MAPK pathway. Upon nutrient limitation, expression of the gene encoding the aspartyl protease Yps1 is induced. Yps1 processes the signaling mucin Msb2 in its extracellular domain, which is required for MAPK activation. Processed Msb2 (Msb2*) associates with and functions through Sho1 to activate cytosolic signaling modules. Msb2 associates with the Rho GTPase Cdc42, and Sho1 functions in a complex with the GEF Cdc24. A straightforward possibility is that the association of activated Msb2 with Sho1 brings the GEF into close proximity with its GTPase. Activated Cdc42 binds effector proteins including the PAK Ste20, which when activated, phosphorylates the MAPKKK Ste11, thereby activating the MAPK cascade.
